MNXR202159: reaction in the MetaNetX namespace

Reaction: L-histidyl-L-proline diketopiperazine [side 1] = L-histidyl-L-proline diketopiperazine [side 2]
Mass and charge balanced. Transport between compartments.
Compounds:
- L-histidyl-L-proline diketopiperazine (MNXM733860; chebi:90039), C11H14N4O2, charge 0, SMILES O=C1N[C@@H](CC2=CN=CN2)C(=O)N2CCC[C@@H]12

The same reaction in each source database:
- Rhea 74787: L-histidyl-L-proline diketopiperazine(in) = L-histidyl-L-proline diketopiperazine(out)
